A human gene variant entry

Variations
  mutations; OmimVar: 616768

Networks
  Regulation of kinetochore-microtubule interactions (nt06515)
  Cytoskeleton in neurons (nt06541)

Diseases
  Oocyte/zygote/embryo maturation arrest (H01897)

The variant described above: TUBB8 mutation
KEGG variant 347688v1, Homo sapiens
Type: Loss of function
Gene: TUBB8  tubulin beta-8 chain isoform 1

References
  Feng R et al. Mutations in TUBB8 and Human Oocyte Meiotic Arrest. N Engl J Med 374:223-32 (2016) doi:10.1056/NEJMoa1510791
